Caption: Central carbon metabolic network of Accumulibacter, including redox cofactor preference of oxidoreductases assayed in this study. A simplified version of this network () was used for the simulations. The values shown correspond to the factor difference between the preferred cofactor and the alternative one. This metabolic network is based on the ancestral genome reconstruction done previously (). The arrows show the expected flux direction under anaerobic conditions. The untested cofactor preferences (in gray) remain as assumed by analogy with other microorganisms. Despite not being annotated in the genome, the ED pathway has been suggested as the route for glycogen degradation (, ). A more extensive overview of evidence for each pathway can be found in Document S1. G1P, glucose-1-phosphate; G6P, glucose-6-phosphate; 6PG, 6-phosphogluconate; KDPG, 2-keto-3-deoxy-6-phosphogluconate; G3P, glyceraldehyde-3-phosphate; PEP, phosphoenolpyruvate; Pyr, pyruvate; OAA, oxaloacetate; Ac-CoA, acetyl-CoA; iCit, isocitrate; αKG, α-ketoglutarate; Succ-CoA, succinyl CoA; Succ, succinate; Fum, fumarate; Mal, malate; Pr-CoA, propionyl-CoA; Ac-, acetate; EMP, Embden-Meyerhof-Parnas pathway; TCA, tricarboxylic acid.
Paper: Revealing the Metabolic Flexibility of “Candidatus Accumulibacter phosphatis” through Redox Cofactor Analysis and Metabolic Network Modeling. Leonor Guedes da Silva, et al. Appl Environ Microbiol. 2020 Dec;86(24):e00808-20. PMC7688218, F2
Pathway figure: Revealing the Metabolic Flexibility of “Candidatus Accumulibacter phosphatis” through Redox Cofactor Analysis and Metabolic Network Modeling
